Nicotinate and Nicotinamide metabolism ( Nicotinate and Nicotinamide metabolism )

Organism: Homo sapiens
Source: INOH (Pathway Commons 12) IEV_0001510; GO: obsolete nicotinate nucleotide metabolic process (GO:0046497), nicotinamide metabolic process (GO:0006769)

Child pathways:
- Nicotinate D-ribonucleotide + ATP = Deamido-NAD+ + Pyrophosphate ( Nicotinate and Nicotinamide metabolism ) (followed by: ; )
- Nicotinamide D-ribonucleotide + ATP = NAD+ + Pyrophosphate ( Nicotinate and Nicotinamide metabolism ) (followed by: ; ; )
- N-Ribosyl-nicotinamide + Orthophosphate = Nicotinamide + D-Ribose 1-phosphate ( Nicotinate and Nicotinamide metabolism ) (followed by: )
- Nicotinamide D-ribonucleotide + Pyrophosphate = Nicotinamide + D-5-Phospho-ribosyl 1-diphosphate ( Nicotinate and Nicotinamide metabolism ) (followed by: )
- Nicotinate D-ribonucleoside + Orthophosphate = Nicotinic acid + D-Ribose 1-phosphate ( Nicotinate and Nicotinamide metabolism )

Steps, following the curated links (steps without a link are placed after those that make their inputs):

Step 1: Ligation
Reaction: L-Glutamine + ATP + Deamido-NAD+ + H2O -> AMP + L-Glutamic acid + NAD+ + Pyrophosphate
Location: cell
Enzyme or catalyst: NADSYN1
Next: step 6, step 3

Step 2: Dephosphorylation
Reaction: Nicotinate D-ribonucleotide + H2O -> Orthophosphate + Nicotinate D-ribonucleoside
Location: cell
Enzyme or catalyst: NT5C2 | NT5C3 (NT5C3A) | NT5C | NT5E | NT5M | NT5C1B
Where:
  Nicotinate D-ribonucleotide = nicotinic acid D-ribonucleotide
  Nicotinate D-ribonucleoside = D-ribosylnicotinic acid

Step 3: Phosphorylation
Reaction: ATP + NAD+ -> NADP+ + ADP
Location: cell
Enzyme or catalyst: FLJ13052 (NADK)
Next: step 4, step 5

Step 4: Hydrolysis
Reaction: H2O + NADP+ -> NAD+ + Orthophosphate
Location: cell
Enzyme or catalyst: MTMR1 | MTMR6 | MTMR2
Next: step 3

Step 5: Hydrolysis
Reaction: NADP+ + H2O -> Nicotinamide + ADPribose 2'-phosphate
Location: cell
Enzyme or catalyst: BST1 | CD38
Where:
  ADPribose 2'-phosphate = ADP-D-ribose 2'-phosphate

Step 6: Hydrolysis
Reaction: NAD+ + H2O -> ADP-5-ribose + Nicotinamide
Location: cell
Enzyme or catalyst: CD38 | BST1
Where:
  ADP-5-ribose = ADP-D-ribose

Step 7: Hydrolysis
Reaction: NAD+ + H2O -> Nicotinamide D-ribonucleotide + AMP
Location: cell
Enzyme or catalyst: ENPP2 | ENPP1 | ENPP3
Where:
  Nicotinamide D-ribonucleotide = NMN zwitterion
Next: step 8

Step 8: Dephosphorylation
Reaction: Nicotinamide D-ribonucleotide + H2O -> Orthophosphate + N-Ribosyl-nicotinamide
Location: cell
Enzyme or catalyst: NT5C2 | NT5M | NT5E | NT5C1B | NT5C3 (NT5C3A) | NT5C

Step 9: Transmethylation
Reaction: S-Adenosyl-L-methionine + Nicotinamide -> S-Adenosyl-L-homocysteine + 1-Methyl-nicotinamide
Location: cell
Enzyme or catalyst: NNMT

Step 10: Transference
Reaction: D-5-Phospho-ribosyl 1-diphosphate + 2,3-Pyridine-dicarboxylic acid -> Nicotinate D-ribonucleotide + Pyrophosphate + CO2
Location: cell
Enzyme or catalyst: QPRT
Where:
  D-5-Phospho-ribosyl 1-diphosphate = 5-O-phosphono-alpha-D-ribofuranosyl diphosphate
  2,3-Pyridine-dicarboxylic acid = quinolinic acid

Participating genes (sub-pathways included) (22): BST1, CD38, ENPP1, ENPP2, ENPP3, MTMR1, MTMR2, MTMR6, NADK, NADSYN1, NAMPT, NMNAT1, NMNAT2, NNMT, NT5C, NT5C1B, NT5C2, NT5C3A, NT5E, NT5M, PNP, QPRT